Left side:
- prostaglandin A2 [prostaglandin A2(1−)]: CHEBI:133370; formula C20H29O4, charge -1; SMILES CCCCC[C@H](O)/C=C/[C@H]1C=CC(=O)[C@@H]1C/C=C\CCCC(=O)[O-]
Right side:
- prostaglandin C2 [prostaglandin C2(1−)]: CHEBI:133392; formula C20H29O4, charge -1; SMILES CCCCC[C@H](O)/C=C/C1=CCC(=O)[C@@H]1C/C=C\CCCC(=O)[O-]
Reaction SMILES (left to right): CCCCC[C@H](O)/C=C/[C@H]1C=CC(=O)[C@@H]1C/C=C\CCCC(=O)[O-]>>CCCCC[C@H](O)/C=C/C1=CCC(=O)[C@@H]1C/C=C\CCCC(=O)[O-]
Status: approved, chemically balanced.

Literature: PMID:5002702, PMID:1137404, PMID:4420472, PMID:4824819, PMID:234423

These participants make up RHEA:50540: prostaglandin A2 = prostaglandin C2
Cross-references: Reactome R-HSA-2161666.4
